Regulon: CelR regulon
Organism: Arthrobacter chlorophenolicus A6
Source: RegPrecise 3
Regulator type: Transcription factor
Size: 5 genes in 1 operons
Method: comparative genomics reconstruction; positions are relative to the first gene's start codon
Biological process: Cellobiose utilization
Effector: Cellobiose
Regulator family: LacI
Regulator locus tag: Achl_0403
Regulog: CelR - Micrococcineae

Regulated operons:
- cebE-cebF-cebG-bglC-celR. Sites: TGGTGGGAGCGCTCCCGTCG at -226 (score 5.9); CGATGGGAGCGCTCCTAAAT at -170 (score 4.9); TGGTGAGAGCGCTCCCATGA at -115 (score 6). Genes: cebE (Achl_0399): Cellobiose specific ABC transporter, substrate-binding protein; cebF (Achl_0400): Cellobiose specific ABC transporter, permease protein 1; cebG (Achl_0401): Cellobiose specific ABC transporter, permease protein 2; bglC (Achl_0402): Beta-glucosidase (EC 3.2.1.21); celR (Achl_0403): Cellobiose utilization transcriptional regulator CelR, LacI family.
